MNXR123421: R08125

Reaction: beta-D-glucose 6-phosphate + L-lysine = N(6)-(6-phospho-D-fructosyl)-L-lysine + H2O
Mass and charge balanced.
Compounds:
- beta-D-glucose 6-phosphate (MNXM1105856; chebi:58247), C6H11O9P, charge -2, SMILES O=P([O-])([O-])OC[C@H]1O[C@@H](O)[C@H](O)[C@@H](O)[C@@H]1O
- L-lysine (MNXM1364268; chebi:32551), C6H15N2O2, charge 1, SMILES [NH3+]CCCC[C@H]([NH3+])C(=O)[O-]
- N(6)-(6-phospho-D-fructosyl)-L-lysine (MNXM1924; chebi:61392), C12H24N2O10P, charge -1, SMILES [NH3+][C@@H](CCCC[NH2+]CC(=O)[C@@H](O)[C@H](O)[C@H](O)COP(=O)([O-])[O-])C(=O)[O-]
- H2O (WATER; mnx:WATER), H2O, charge 0, SMILES [H]O[H]
EC numbers: 3.5.-.-

The same reaction in each source database:
- MetaCyc RXN0-963: N6-(1-deoxy-6-O-phospho-D-fructos-1-yl)-L-lysine + H2O => beta-D-glucose 6-phosphate + L-lysine
- ModelSEED rxn15723 (R08125): H2O + Fructoselysine 6-phosphate = L-Lysine + beta-D-Glucose 6-phosphate
